# HIC2 (HIC ZBTB transcriptional repressor 2)

Organism: Homo sapiens
Source: CollecTRI2
Regulator class: DNA-binding transcription factor
Content: signed links from curated resources and from text mining of abstracts (ExTRI2); counts in brackets are statements of an increase or a decrease

Activated targets (3):
- CDK1 (cyclin dependent kinase 1): ExTRI2; PMID 37202257
- CKM (creatine kinase, M-type): ExTRI2; PMID 29061339
- SIRT1 (sirtuin 1): ExTRI2 (4 up, 0 down); PMID 31127867

Repressed targets (2):
- BCL11A (BCL11 transcription factor A): ExTRI2 (0 up, 6 down); PMID 35941187, 37524792
- PTPRN2 (protein tyrosine phosphatase receptor type N2): ExTRI2; PMID 36650953

Targets with no sign in the literature, given a positive sign by the database's default rules (1):
- GRIN1 (glutamate ionotropic receptor NMDA type subunit 1): ExTRI2; PMID 34592350
